Collagen type I trimer
Organism: Ovis aries
Complex Portal accession: CPX-4111
Also called: Type I collagen
Assembly: Heterotrimer

Form the fibrils of tendon, ligaments and bones, also present in skin. In bones the fibrils are mineralized with calcium hydroxyapatite.

Properties: Triple-helices consisting of about 1000 amino acids per chain forming a coiled coil structure. Each polypeptide forms a left-handed helix in which every third residue, glycine, comes into the center of the superhelix. Propeptides (telopeptides) at both ends of the molecular precursor undergo highly complex fibrillogenesis.

Gene Ontology: extracellular matrix structural constituent (GO:0005201); collagen type I trimer (GO:0005584); collagen fibril organization (GO:0030199)

Components:
1. COL1A2 (UniProt A0ACI6PS37), 1 copy
2. COL1A1 (UniProt Q9MZW3), 2 copies

Evidence: biological system reconstruction evidence based on inference from background scientific knowledge used in manual assertion (ECO:0005547)
References: PMID 1916105, PMID 17876790, PMID 29853175